MNXR195222: reaction in the MetaNetX namespace

Reaction: (5Z,8Z,11Z,14Z)-eicosatetraenoate + Albumin = Arachidonic acid-albumin complex
Not balanced or not checked.

The same reaction in each source database:
- SABIO-RK 15844: Arachidonate + Albumin = Arachidonic acid-albumin complex
